Pathway figure: Interaction between Autophagy and Senescence in Pancreatic Beta Cells
Paper: Interaction between Autophagy and Senescence in Pancreatic Beta Cells. Francesko Hela, et al. Biology (Basel). 2023 Sep;12(9):1205. PMC10525299, F3

Caption: Role of AMPK signaling pathway in induction of autophagy and senescence. Figure made with BioRender.com.
